tagln2 (ZFIN:ZDB-GENE-020802-2)
GO-CAM causal activity model. Organism: Danio rerio.

Annotated activities:
- tagln2 has actin binding [sequence similarity: PMID 14680827]
- tagln2 acts causally upstream of or within actin cytoskeleton organization [mutant phenotype: PMID 14680827]
- tagln2 acts causally upstream of or within cell morphogenesis [mutant phenotype: PMID 14680827]
Other statements:
- tagln2 (located in actin cytoskeleton) [mutant phenotype: PMID 14680827]